MNXR96851: Ubiquinone biosynthesis methyltransferase COQ5

Reaction: S-adenosyl-L-homocysteine + H(+) + 2-methoxy-5-methyl-6-all-trans-decaprenyl-1,4-benzoquinone = S-adenosyl-L-methionine + 2-methoxy-6-all-trans-decaprenyl-1,4-benzoquinone
Mass and charge balanced.

The same reaction in each source database:
- BiGG COQ5m (Ubiquinone biosynthesis methyltransferase COQ5): S-Adenosyl-L-homocysteine + H+ + 2-Decaprenyl-3-methyl-6-methoxy-1,4-benzoquinone = S-Adenosyl-L-methionine + 2-Decaprenyl-6-methoxy-1,4-benzoquinone
- VMH COQ5m: S-Adenosyl-L-methionine + 2-decaprenyl-6-methoxy-1,4-benzoquinone => h + S-Adenosyl-L-homocysteine + 2-decaprenyl-6-methoxy-3-methyl-1,4-benzoquinone
